Target: ORC3
Organism: Homo sapiens
Identifier: Q9UBD5
Protein name: Origin recognition complex subunit 3

Regulation collected from pathway and interaction resources:
- CCNE2 (G1/S-specific cyclin-E2) acts on ORC3 [ACSN, HPRD, Lit-BM-17, SPIKE; PMID 15279786, 17102137, 17116885, 17296725, 17303408, 17582221, 17660363, 18590585, 19793801, 7575488, 15232106, 17145710]
- DBF4 (Protein DBF4 homolog A) acts on ORC3 [ACSN, HPRD; PMID 15279786, 17018296, 17102137, 17116885, 17296725, 17303408, 17582221, 17660363, 18590585, 19793801, 7575488, 12441400]
- ATM (Serine-protein kinase ATM) acts on ORC3 [SPIKE; PMID 17525332]
- CDK4 (Cyclin-dependent kinase 4) acts on ORC3 [HPRD, PhosphoPoint; PMID 15232106]
- AR (Androgen receptor) regulates transcription of ORC3 [HTRIdb; PMID 20610535]
- Binding partners, no direction known: CDC45 [HPRD, Lit-BM-17, SPIKE; PMID 15232106]; CDC6 [HPRD, Lit-BM-17, SPIKE, Wang; PMID 15232106, 17145710]; MCM10 [HPRD, Lit-BM-17, SPIKE; PMID 15232106, 17145710]; MCM5 [HPRD, SPIKE, Wang; PMID 15232106, 17145710]; MCM7 [HPRD, Lit-BM-17, SPIKE, Wang; PMID 12614612, 15232106, 17145710]; ORC1 [HINT, HPRD, IntAct, Lit-BM-17, SPIKE, Wang; PMID 16549788, 17716973, 22398447, 15232106, 26496610, 17145710]; ORC2 [HINT, HPRD, IntAct, Wang; PMID 10402192, 11323433, 11395502, 16549788, 17716973, 28112645, 32808929, 33298899]; ORC3 [HINT, HPRD; PMID 28112645, 15232106]; ORC4 [HINT, HPRD, Lit-BM-17, SPIKE, Wang; PMID 11323433, 17716973, 28112645, 32808929, 33298899, 11395502, 15232106, 10402192, 15910003, 17145710]; ORC5 [HINT, HPRD, Lit-BM-17, SPIKE, Wang; PMID 11323433, 11395502, 17716973, 28112645, 32808929, 33298899, 15232106, 10402192, 17145710]; ORC6 [HINT, HPRD, IntAct, Lit-BM-17, SPIKE, Wang; PMID 11323433, 17716973, 15232106, 12614612, 15910003, 17145710]

Intercellular roles and location: intracellular